Organism: Homo sapiens

Subunits
NF-kappa-B inhibitor beta (NFKBIB, UniProt Q15653). Inhibits NF-kappa-B by complexing with and trapping it in the cytoplasm. However, the unphosphorylated form resynthesized after cell stimulation is able to bind NF-kappa-B allowing its transport to the nucleus and protecting it to further NFKBIA-dependent inactivation. Association with inhibitor kappa B-interacting NKIRAS1 and NKIRAS2 prevent its phosphorylation rendering it more resistant to degradation, explaining its slower degradation.
Proto-oncogene c-Rel (REL, UniProt Q04864). Proto-oncogene that may play a role in differentiation and lymphopoiesis. NF-kappa-B is a pleiotropic transcription factor which is present in almost all cell types and is involved in many biological processed such as inflammation, immunity, differentiation, cell growth, tumorigenesis and apoptosis. NF-kappa-B is a homo- or heterodimeric complex formed by the Rel-like domain-containing proteins RELA/p65, RELB, NFKB1/p105, NFKB1/p50, REL and NFKB2/p52. The dimers bind at kappa-B sites in the DNA of their target genes and the individual dimers have distinct preferences for different kappa-B sites that they can bind with distinguishable affinity and specificity. Different dimer combinations act as transcriptional activators or repressors, respectively. NF-kappa-B is controlled by various mechanisms of post-translational modification and subcellular compartmentalization as well as by interactions with other cofactors or corepressors. NF-kappa-B complexes are held in the cytoplasm in an inactive state complexed with members of the NF-kappa-B inhibitor (I-kappa-B) family. In a conventional activation pathway, I-kappa-B is phosphorylated by I-kappa-B kinases (IKKs) in response to different activators, subsequently degraded thus liberating the active NF-kappa-B complex which translocates to the nucleus. The NF-kappa-B heterodimer RELA/p65-c-Rel is a transcriptional activator.
Transcription factor p65 (RELA, UniProt Q04206). NF-kappa-B is a pleiotropic transcription factor present in almost all cell types and is the endpoint of a series of signal transduction events that are initiated by a vast array of stimuli related to many biological processes such as inflammation, immunity, differentiation, cell growth, tumorigenesis and apoptosis. NF-kappa-B is a homo- or heterodimeric complex formed by the Rel-like domain-containing proteins RELA/p65, RELB, NFKB1/p105, NFKB1/p50, REL and NFKB2/p52 and the heterodimeric p65-p50 complex appears to be most abundant one. The dimers bind at kappa-B sites in the DNA of their target genes and the individual dimers have distinct preferences for different kappa-B sites that they can bind with distinguishable affinity and specificity. Different dimer combinations act as transcriptional activators or repressors, respectively. NF-kappa-B is controlled by various mechanisms of post-translational modification and subcellular compartmentalization as well as by interactions with other cofactors or corepressors. NF-kappa-B complexes are held in the cytoplasm in an inactive state complexed with members of the NF-kappa-B inhibitor (I-kappa-B) family. In a conventional activation pathway, I-kappa-B is phosphorylated by I-kappa-B kinases (IKKs) in response to different activators, subsequently degraded thus liberating the active NF-kappa-B complex which translocates to the nucleus. NF-kappa-B heterodimeric p65-p50 and p65-c-Rel complexes are transcriptional activators. The NF-kappa-B p65-p65 complex appears to be involved in invasin-mediated activation of IL-8 expression. The inhibitory effect of I-kappa-B upon NF-kappa-B the cytoplasm is exerted primarily through the interaction with p65. p65 shows a weak DNA-binding site which could contribute directly to DNA binding in the NF-kappa-B complex. Associates with chromatin at the NF-kappa-B promoter region via association with DDX1. Essential for cytokine gene expression in T-cells (PubMed:15790681).

Enzyme or complex: IKB(beta)-RELA-cREL complex